Organism: Shigella boydii serotype 4 (strain Sb227)

Sub-pathway: 7,8-dihydroneopterin triphosphate from GTP
Step 1 of 1: GTP cyclohydrolase 1, gene folE (SBO_2174), UniProt Q31YW1, EC 3.5.4.16
  GTP + H2O = 7,8-dihydroneopterin 3'-triphosphate + formate + H(+) [RHEA:17473]
  Evidence for the pathway: by sequence model

Pathway: 7,8-dihydroneopterin triphosphate biosynthesis (cofactor biosynthesis) in Shigella boydii serotype 4 (strain Sb227).
